deguelin
Bos taurus, Comparative Toxicogenomics Database, MeSH C107676

Effects on cell and tissue processes:
- deguelin analog results in decreased mitochondrial electron transport, NADH to ubiquinone, in Mitochondria, Heart, Submitochondrial Particles (PMID 9282833)
- deguelin results in decreased mitochondrial electron transport, NADH to ubiquinone, in Mitochondria, Heart, Submitochondrial Particles (PMID 9282833)
